iECIAI39_1322: Purine and Pyrimidine Biosynthesis
Organism: Escherichia coli IAI39
26 reactions and 22 genes.

reaction | equation | compartment | EC | gene rule | PMID
AIRC3: Phosphoribosylaminoimidazole carboxylase (mutase rxn) | 5-amino-1-(5-phospho-D-ribosyl)imidazole-4-carboxylate <-> 5-phosphoribosyl-5-carboxyaminoimidazole | cytosol | 5.4.99.18 | purE | -
ASPCT: Aspartate carbamoyltransferase | L-Aspartate + Carbamoyl phosphate -> N-Carbamoyl-L-aspartate + H+ + Phosphate | cytosol | 2.1.3.2 | (pyrI and pyrB) or pyrB | -
DHORTS: Dihydroorotase | (S)-Dihydroorotate + H2O <-> N-Carbamoyl-L-aspartate + H+ | cytosol | 3.5.2.3 | pyrC | -
CTPS2: CTP synthase (glutamine) | ATP + L-Glutamine + H2O + UTP -> ADP + CTP + L-Glutamate + 2 H+ + Phosphate | cytosol | 6.3.4.2 | pyrG | -
DHORD2: Dihydoorotic acid dehydrogenase (quinone8) | (S)-Dihydroorotate + Ubiquinone-8 -> Orotate + Ubiquinol-8 | cytosol | - | pyrD | -
ORPT: Orotate phosphoribosyltransferase | Orotidine 5'-phosphate + Diphosphate <-> Orotate + 5-Phospho-alpha-D-ribose 1-diphosphate | cytosol | 2.4.2.10 | pyrE | -
GLUPRT: Glutamine phosphoribosyldiphosphate amidotransferase | L-Glutamine + H2O + 5-Phospho-alpha-D-ribose 1-diphosphate -> L-Glutamate + Diphosphate + 5-Phospho-beta-D-ribosylamine | cytosol | 2.4.2.14 | purF | -
PRAGSr: Phosphoribosylglycinamide synthase | ATP + Glycine + 5-Phospho-beta-D-ribosylamine <-> ADP + N1-(5-Phospho-D-ribosyl)glycinamide + H+ + Phosphate | cytosol | 6.3.4.13 | purD | -
GARFT: Phosphoribosylglycinamide formyltransferase | 10-Formyltetrahydrofolate + N1-(5-Phospho-D-ribosyl)glycinamide <-> N2-Formyl-N1-(5-phospho-D-ribosyl)glycinamide + H+ + 5,6,7,8-Tetrahydrofolate | cytosol | 2.1.2.2 | purN | -
PRFGS: Phosphoribosylformylglycinamidine synthase | ATP + N2-Formyl-N1-(5-phospho-D-ribosyl)glycinamide + L-Glutamine + H2O -> ADP + 2-(Formamido)-N1-(5-phospho-D-ribosyl)acetamidine + L-Glutamate + H+ + Phosphate | cytosol | 6.3.5.3 | purL | -
PRAIS: Phosphoribosylaminoimidazole synthase | ATP + 2-(Formamido)-N1-(5-phospho-D-ribosyl)acetamidine -> ADP + 5-amino-1-(5-phospho-D-ribosyl)imidazole + 2 H+ + Phosphate | cytosol | 6.3.3.1 | purM | -
AIRC2: Phosphoribosylaminoimidazole carboxylase | 5-amino-1-(5-phospho-D-ribosyl)imidazole + ATP + Bicarbonate -> 5-phosphoribosyl-5-carboxyaminoimidazole + ADP + H+ + Phosphate | cytosol | 6.3.4.18 | purK | -
AICART: Phosphoribosylaminoimidazolecarboxamide formyltransferase | 10-Formyltetrahydrofolate + 5-Amino-1-(5-Phospho-D-ribosyl)imidazole-4-carboxamide <-> 5-Formamido-1-(5-phospho-D-ribosyl)imidazole-4-carboxamide + 5,6,7,8-Tetrahydrofolate | cytosol | 2.1.2.3 | purH | -
IMPC: IMP cyclohydrolase | H2O + IMP <-> 5-Formamido-1-(5-phospho-D-ribosyl)imidazole-4-carboxamide | cytosol | 2.1.2.3, 3.5.4.10 | purH | -
GART: GAR transformylase-T | ATP + Formate + N1-(5-Phospho-D-ribosyl)glycinamide -> ADP + N2-Formyl-N1-(5-phospho-D-ribosyl)glycinamide + H+ + Phosphate | cytosol | 2.1.2.- | purT | -
DHORD5: Dihydroorotic acid (menaquinone-8) | (S)-Dihydroorotate + Menaquinone 8 -> Menaquinol 8 + Orotate | cytosol | - | pyrD | -
OMPDC: Orotidine-5'-phosphate decarboxylase | H+ + Orotidine 5'-phosphate -> CO2 + UMP | cytosol | 4.1.1.23 | pyrF | -
PRASCSi_copy1: Phosphoribosylaminoimidazolesuccinocarboxamide synthase | 5-amino-1-(5-phospho-D-ribosyl)imidazole-4-carboxylate + L-Aspartate + ATP -> (S)-2-[5-Amino-1-(5-phospho-D-ribosyl)imidazole-4-carboxamido]succinate + ADP + H+ + Phosphate | cytosol | 6.3.2.6 | purC | -
ADSL2r: Adenylosuccinate lyase | (S)-2-[5-Amino-1-(5-phospho-D-ribosyl)imidazole-4-carboxamido]succinate <-> 5-Amino-1-(5-Phospho-D-ribosyl)imidazole-4-carboxamide + Fumarate | cytosol | 4.3.2.2 | purB | -
ADSL1r: Adenylsuccinate lyase | N6-(1,2-Dicarboxyethyl)-AMP <-> AMP + Fumarate | cytosol | 4.3.2.2 | purB | -
DHORDfum: Fumarate dependent DHORD | (S)-Dihydroorotate + Fumarate -> Orotate + Succinate | cytosol | 1.3.98.1 | - | -
PRASCSi_copy2: Phosphoribosylaminoimidazolesuccinocarboxamide synthase | 5-amino-1-(5-phospho-D-ribosyl)imidazole-4-carboxylate + L-Aspartate + ATP <-> (S)-2-[5-Amino-1-(5-phospho-D-ribosyl)imidazole-4-carboxamido]succinate + ADP + H+ + Phosphate | cytosol | 6.3.2.6 | purC | -
ADSS: Adenylosuccinate synthase | L-Aspartate + GTP + IMP -> N6-(1,2-Dicarboxyethyl)-AMP + GDP + 2 H+ + Phosphate | cytosol | 6.3.4.4 | purA | -
GMPR: GMP reductase | GMP + 2 H+ + NADPH -> IMP + NADP+ + Ammonium | cytosol | 1.7.1.7 | guaC | -
IMPD: IMP dehydrogenase | H2O + IMP + NAD+ -> H+ + NADH + Xanthosine 5'-phosphate | cytosol | 1.1.1.205 | guaB | -
GMPS2: GMP synthase | ATP + L-Glutamine + H2O + Xanthosine 5'-phosphate -> AMP + L-Glutamate + GMP + 2 H+ + Diphosphate | cytosol | 6.3.5.2 | guaA | -

Genes: purB, purA, purH, purK, purE, pyrI, pyrB, pyrG, pyrC, pyrD, purN, purT, purF, guaC, guaA, guaB, pyrF, pyrE, purD, purM, purC, purL